Caption: Proposed model of the STN‐DBS effective network. A, Alterations of brain activity by STN‐DBS. STN‐DNS mainly modulates the striato‐thalamo‐cortical pathway, showing remote effects in the cortical regions via network modulation as well as local effects in the target and nearby subcortical regions. For the local effects, STN‐DBS may affect (i) axon terminals synapsing on neurons of the STN, (ii) the dendrites or soma of neurons in the STN, (iii) the action potential‐initiating segment in the axon hillock or proximal axon of interneurons, (iv) efferent neurons residing in the STN, and (v) axons passing through or in the vicinity of the STN (gray arrow). For the remote effects, STN‐DBS reduces brain activity in the motor cortex, such as the M1 and caudal SMA (DOWN arrow in deep blue). Collectively, these data lead us to postulate that the STN‐DBS effective network, which is composed of the bilateral SMA and left M1 areas, and the bilateral thalamus/STN/GPi, may underlie the neural substrate of the therapeutic benefit of STN‐DBS. CAU, caudate nucleus; DA, dopamine; GABA, gamma amino butyric acid; Glu, glutamate; GPe, globus pallidus externus; GPi, globus pallidus internus; PUT, putamen; SNc, substantia nigra pars compacta; STN, subthalamic nucleus; THA, thalamus
Paper: Effective network of deep brain stimulation of subthalamic nucleus with bimodal positron emission tomography/functional magnetic resonance imaging in Parkinson's disease. Hui‐Min Chen, et al. CNS Neurosci Ther. 2018 Feb;24(2):135-143. PMC6489760, F4
Pathway figure: Proposed model of the STN‐DBS effective network
